# ATP-dependent 6-phosphofructokinase 3 (gene PFKA3, UniProt Q8A2E9, HMDBP13310); also called ATP-PFK 3, Phosphofructokinase 3, Phosphohexokinase 3

Organism: Bacteroides thetaiotaomicron VPI-5482
EC: 2.7.1.11
Specific function: Catalyzes the phosphorylation of D-fructose 6-phosphate to fructose 1,6-bisphosphate by ATP, the first committing step of glycolysis.
Domains: PFK (PF00365)

## Pathways
Biosynthesis of amino acids (map01230); Biosynthesis of secondary metabolites (map01110); Carbon metabolism (map01200); Fructose and mannose metabolism (map00051); Galactose metabolism (map00052); glycolysis; Glycolysis / Gluconeogenesis (map00010); Methane metabolism (map00680); Microbial metabolism in diverse environments (map01120); Pentose phosphate pathway (map00030)

## Gene Ontology
Biological process: fructose 6-phosphate metabolic process; fructose 1,6-bisphosphate metabolic process; canonical glycolysis
Cellular component: 6-phosphofructokinase complex
Molecular function: diphosphate-fructose-6-phosphate 1-phosphotransferase activity; 6-phosphofructokinase activity; fructose-6-phosphate binding; AMP binding; identical protein binding; ATP binding; monosaccharide binding; metal ion binding

## References
PMID 12663928